Enzyme: MAP3K2
Organism: Homo sapiens
Modification: phosphorylation
Protein name: Mitogen-activated protein kinase kinase kinase 2

Substrates and sites (the sources may list a subunit or partner of the modifying enzyme):
- CTNNB1: Ser675 [PhosphoSite]
- IRF3: Ser173 [PhosphoSite, REACH, Sparser; PMID 31871860, 32203193]
- MAPK3: Thr202 [KEA; PMID 15315965]; Tyr204 [KEA; PMID 15315965]
- RIPK4: Thr184 [KEA, RLIMS-P; PMID 12676934]
- STK38: Ser91 [PhosphoSite, SIGNOR, Sparser; PMID 31690749]